MNXR168300: reaction in the MetaNetX namespace

Reaction: 1,2-di-(9Z,12Z-octadecadienoyl)-sn-glycerol (MNXM49611) + phosphate (MNXM9) = 1,2-di-(9Z,12Z-octadecadienoyl)-sn-glycero-3-phosphate (MNXM731732) + H2O (WATER)
Mass and charge balanced.
Compounds:
- 1,2-di-(9Z,12Z-octadecadienoyl)-sn-glycerol (MNXM49611; chebi:77127), C39H68O5, charge 0, SMILES CCCCC/C=C\C/C=C\CCCCCCCC(=O)OC[C@H](CO)OC(=O)CCCCCCC/C=C\C/C=C\CCCCC
- phosphate (MNXM9; chebi:43474), HO4P, charge -2, SMILES [H]OP(=O)([O-])[O-]
- 1,2-di-(9Z,12Z-octadecadienoyl)-sn-glycero-3-phosphate (MNXM731732; chebi:77128), C39H67O8P, charge -2, SMILES CCCCC/C=C\C/C=C\CCCCCCCC(=O)OC[C@H](COP(=O)([O-])[O-])OC(=O)CCCCCCC/C=C\C/C=C\CCCCC
- H2O (WATER; mnx:WATER), H2O, charge 0, SMILES [H]O[H]

The same reaction in each source database:
- Rhea 43240: 1,2-di-(9Z,12Z-octadecadienoyl)-sn-glycero-3-phosphate + H2O = 1,2-di-(9Z,12Z-octadecadienoyl)-sn-glycerol + phosphate
